JDP2: pathway-derived functional interactions
Reactome functional interaction network. Organism: Homo sapiens.

JDP2 inhibits (-) and is acted on by [activation, inhibition, same complex, shared input] ATF2.
JDP2 inhibits (-) and is acted on by [activation, inhibition] EP300.